Pathway: tRNA modification
Organism: Pseudomonas syringae pv. syringae (strain B728a)

Class: tRNA modification

Member: tRNA-cytidine(32) 2-sulfurtransferase, gene ttcA (Psyr_3705), UniProt Q4ZQ35, EC 2.8.1.-
  cytidine(32) in tRNA + S-sulfanyl-L-cysteinyl-[cysteine desulfurase] + AH2 + ATP => 2-thiocytidine(32) in tRNA + L-cysteinyl-[cysteine desulfurase] + A + AMP + diphosphate + H(+) [RHEA:57048]
  Cofactors: Mg(2+), [4Fe-4S] cluster
  Location: Cytoplasm
  Function: Catalyzes the ATP-dependent 2-thiolation of cytidine in position 32 of tRNA, to form 2-thiocytidine (s(2)C32). The sulfur atoms are provided by the cysteine/cysteine desulfurase (IscS) system.
  Evidence for the pathway: by sequence model
